Ligand: alarin
Type: peptide

Targets:
1. GAL1 receptor [Galr1] (agonist; pIC50 6.0; rat; PMID 20880399)
2. GAL2 receptor [Galr2] (agonist; pIC50 6.0; rat; PMID 20880399)
3. GAL3 receptor [Galr3] (agonist; pIC50 6.0; rat; PMID 20880399)